A KEGG ortholog group

[Pathways]
Proteasome (map03050)

[Diseases]
T-B-Severe combined immunodeficiency (H00092)
Proteasome-associated autoinflammatory syndrome (H02532)

[Functional classification]
KEGG Orthology (KO) > Brite Hierarchies > Protein families: metabolism > Peptidases and inhibitors
KEGG Orthology (KO) > Brite Hierarchies > Protein families: genetic information processing > Proteasome
Enzymes > 3. Hydrolases > 3.4  Acting on peptide bonds (peptidases) > 3.4.25  Threonine endopeptidases > 3.4.25.1  proteasome endopeptidase complex
Peptidases and inhibitors > Threonine peptidases > Family T1: proteasome family
Proteasome > Eukaryotic proteasome > Core particles (20S proteasome) > beta type subunits

Name of this ortholog: 20S proteasome subunit beta 10
KEGG ortholog K02733
Symbol: PSMB10, MECL1
EC: 3.4.25.1

[Genes in model organisms]
Homo sapiens (human): PSMB10
Mus musculus (house mouse): Psmb10
Rattus norvegicus (rat): Psmb10

[References]
Strehl B et al. Interferon-gamma, the functional plasticity of the ubiquitin-proteasome system, and MHC class I antigen processing. Immunol Rev 207:19-30 (2005) doi:10.1111/j.0105-2896.2005.00308.x
Huber EM et al. Immuno- and constitutive proteasome crystal structures reveal differences in substrate and inhibitor specificity. Cell 148:727-38 (2012) doi:10.1016/j.cell.2011.12.030
